A KEGG ortholog group

## Pathways
* Cadherin signaling (map04519)

This ortholog is protocadherin-8, delta 2.
KEGG ortholog K28835
Symbol: PCDH8

## Genes in model organisms
* Homo sapiens (human): PCDH8
